A human disease entry

[Genes]
* (Alpha) HBA1 (hemoglobin subunit alpha 1)
* (Alpha) HBA2 (hemoglobin subunit alpha 2)
* (Beta) HBB (hemoglobin subunit beta)
* (HPFH) HBG1 (hemoglobin subunit gamma 1)
* (HPFH) HBG2 (hemoglobin subunit gamma 2)
* (ATRX) ATRX (ATRX chromatin remodeler)

[Drugs]
* Luspatercept
* Betibeglogene autotemcel
* Thiotepa

Name of this disease: Thalassemia
KEGG disease H00228
Category: Hematologic disease

Thalassemia is the most common hereditary blood disease caused by mutation of genes encoding hemoglobin alpha and beta chains. The anemia that is associated with thalassemia is caused by ineffective erythropoiesis which results from apoptosis of erythroid precursors or hemolysis due to the chain imbalances.

[Subgroups]
* Alpha Thalassemia
* Alpha Thalassemia hemoglobin H type
* Beta Thalassemia
* Hereditary persistence of fetal hemoglobin (HPFH)
* Alpha Thalassemia, X-linked (ATRX)

[Classification]
* Human diseases in ICD-11 classification > 03 Diseases of the blood or blood-forming organs > Anaemias or other erythrocyte disorders > 3A50  Thalassaemias

[Cross-references]
* ICD-11: 3A50
* MeSH: D017085 D017086
* OMIM: 604131 613978 603902 613985 141749 141750

[References]
* Leung WC et al. Alpha-thalassaemia. Semin Fetal Neonatal Med 13:215-22 (2008) doi:10.1016/j.siny.2008.02.006
* Rund D and Rachmilewitz E. Beta-thalassemia. N Engl J Med 353:1135-46 (2005) doi:10.1056/NEJMra050436
* Schrier SL and Angelucci E. New strategies in the treatment of the thalassemias. Annu Rev Med 56:157-71 (2005) doi:10.1146/annurev.med.56.082103.104718
* Cohen AR et al. Thalassemia. Hematology Am Soc Hematol Educ Program 14-34 (2004) doi:10.1182/asheducation-2004.1.14
* Miccio A and Blobel GA. Role of the GATA-1/FOG-1/NuRD pathway in the expression of human beta-like globin genes. Mol Cell Biol 30:3460-70 (2010) doi:10.1128/MCB.00001-10
* Chui DH et al. Hemoglobin H disease: not necessarily a benign disorder. Blood 101:791-800 (2003) PMID:12393486 [Hemoglobin H]
* Harteveld CL et al. A new Hb evanston allele [alpha14(A12)Trp --> Arg] found solely, and in the presence of common alpha-thalassemia deletions, in three independent Asian cases. Hemoglobin 28:1-5 (2004) PMID:15008259 [HBA1]
* Waye JS et al. Identification of two new alpha-thalassemia mutations in exon 2 of the alpha1-globin gene. Hemoglobin 25:391-6 (2001) PMID:11791872 [HBA1]
* Ayala S et al. Nondeletional alpha-thalassemia: first description of alpha Hph alpha and alpha Nco alpha mutations in a Spanish population. PMID:8756078 [HBA2]
* Ropero P et al. A deletion of 11 bp (CD 131-134) in exon 3 of the beta-globin gene produces the phenotype of inclusion body beta-thalassemia. Ann Hematol 84:584-7 (2005) PMID:15977037 [HBB]
* Bethlenfalvay NC et al. Hereditary persistence of fetal hemoglobin, beta thalassemia, and the hemoglobin delta-beta locus: further family data and genetic interpretations. Am J Hum Genet 27:140-54 (1975) PMID:1124762 [HPFH]
